MNXR171388: reaction in the MetaNetX namespace

Reaction: H(+) + NADPH + (2R,3S)-dihydrodehydrodiconiferyl alcohol = NADP(+) + (S)-tetrahydrodehydrodiconiferyl alcohol
Mass and charge balanced.

The same reaction in each source database:
- Rhea 59848: (2R,3S)-dihydrodehydrodiconiferyl alcohol + NADPH + H(+) = (S)-tetrahydrodehydrodiconiferyl alcohol + NADP(+)
